Reaction: 2-Decaprenyl-3-methyl-5-hydroxy-6-methoxy-1,4-benzoquinone + NADP(+) + H2O = 2-nonaprenyl-3-methyl-6-methoxy-1,4-benzoquinone + O2 + NADPH
Not balanced or not checked.
Compounds:
- 2-Decaprenyl-3-methyl-5-hydroxy-6-methoxy-1,4-benzoquinone (MNXM1091723; biggM:2npmhmobq)
- NADP(+) (MNXM5; chebi:58349), C21H25N7O17P3, charge -3, SMILES NC(=O)C1=CC=C[N+]([C@@H]2O[C@H](COP(=O)([O-])OP(=O)([O-])OC[C@H]3O[C@@H](N4C=NC5=C4N=CN=C5N)[C@H](OP(=O)([O-])[O-])[C@@H]3O)[C@@H](O)[C@H]2O)=C1
- H2O (WATER; mnx:WATER), H2O, charge 0, SMILES [H]O[H]
- 2-nonaprenyl-3-methyl-6-methoxy-1,4-benzoquinone (MNXM1093352; biggM:me2np6mobq)
- O2 (MNXM735438; chebi:15379), O2, charge 0, SMILES O=O
- NADPH (MNXM738702; chebi:57783), C21H26N7O17P3, charge -4, SMILES NC(=O)C1=CN([C@@H]2O[C@H](COP(=O)([O-])OP(=O)([O-])OC[C@H]3O[C@@H](N4C=NC5=C4N=CN=C5N)[C@H](OP(=O)([O-])[O-])[C@@H]3O)[C@@H](O)[C@H]2O)C=CC1

The same reaction in each source database:
- BiGG: H2O H2O + Nicotinamide adenine dinucleotide phosphate + 2-Decaprenyl-3-methyl-5-hydroxy-6-methoxy-1,4-benzoquinone = H+ + Nicotinamide adenine dinucleotide phosphate - reduced + O2 O2 + 2-nonaprenyl-3-methyl-6-methoxy-1,4-benzoquinone

Names: Ubiquinone biosynthesis COQ7

Source identifiers: BiGG COQ7_m
MetaNetX MNXR155336
